Participants:
- peregrinol: CHEBI:145550; formula C20H36O2, charge 0; SMILES C/C(=C\CO)CC[C@@]1(O)[C@H](C)CC[C@H]2C(C)(C)CCC[C@@]21C
- reduced [NADPH--hemoprotein reductase]: GENERIC:11964; reactive part FMNH2 (CHEBI:57618)
- O2 [dioxygen]: CHEBI:15379; formula O2, charge 0; SMILES O=O
- labd-13Z-ene-9,15,16-triol: CHEBI:145552; formula C20H36O3, charge 0; SMILES C[C@@H]1CC[C@H]2C(C)(C)CCC[C@]2(C)[C@@]1(O)CC/C(=C/CO)CO
- oxidized [NADPH--hemoprotein reductase]: GENERIC:11965; reactive part FMN (CHEBI:58210)
- H2O [water]: CHEBI:15377; formula H2O, charge 0; SMILES O
- H(+) [hydron]: CHEBI:15378; formula H, charge 1; SMILES [H+]
Reaction SMILES (left to right): [H][C@@]12CC[C@@H](C)[C@](O)(CC/C(C)=C/CO)[C@@]1(C)CCCC2(C)C.CC1=C(C)C=C2C(=C1)NC1=C(NC(=O)NC1=O)N2C[C@H](O)[C@H](O)[C@H](O)COP(=O)([O-])[O-].O=O>>[H][C@@]12CC[C@@H](C)[C@](O)(CC/C(=C/CO)CO)[C@@]1(C)CCCC2(C)C.CC1=C(C)C=C2C(=C1)/N=C1/C(=O)[N-]C(=O)N=C1N2C[C@H](O)[C@H](O)[C@H](O)COP(=O)([O-])[O-].[H]O[H].[H+]
Status: approved, chemically balanced.

Enzymes curated in Swiss-Prot (1 proteins, 1 organisms):
- Vitex agnus-castus (Chaste tree): CYP76BK1, Labd-13Z-ene-9,15,16-triol synthase, chloroplastic (A0A2K9RG08; physiological direction left-to-right; experimental; PMID:29315936)

Literature: PMID:29315936

These participants make up RHEA:62192: peregrinol + reduced [NADPH--hemoprotein reductase] + O2 = labd-13Z-ene-9,15,16-triol + oxidized [NADPH--hemoprotein reductase] + H2O + H(+)
Gene Ontology function: GO:0106240 labd-13Z-ene-9,15,16-triol synthase activity
